Organism: Homo sapiens
Assembly: Heterodimer

Components:
1. TLR2 (Toll-like receptor 2, UniProt O60603), 1 copy
2. TLR1 (Toll-like receptor 1, UniProt Q15399), 1 copy

Ligands: Triacylated lipopeptides (CHEBI:60192)
Reactome: R-HSA-168946
ChEMBL targets: CHEMBL3885643
Evidence: physical interaction evidence used in manual assertion (ECO:0000353); wwpdb:2z7x
References: PMID 17889651, PMID 34180006, PMID 33576548

Complex: TLR1-TLR2 toll-like receptor complex
Complex Portal accession: CPX-893
Also called: TLR2/1 complex

Type I membrane receptor that plays a crucial role in innate immunity by recognizing conserved patterns in diverse microbial molecules including lipoproteins, lipopeptides, lipopolysaccharide, flagellin, and nucleic acids. TLR1-TLR2 mainly recognizes triacylated lipopeptides deriving from microorganisms. Ligand binding triggers conformational changes and subsequent recruitment of adaptor proteins which execute downstream signal transduction.

Properties: Two of the three lipid chains of the triacylated lipopeptide ligand interact with a pocket in TLR2 formed by a gap in the protruding region between the central part and the C-terminal region of TLR2, and the remaining amide-bound lipid chain is inserted into a narrow channel between the central and the C-terminal regions of TLR1. The TLR1 channel and TLR2 pocket are connected at the dimer interface, forming a long and continuous lipid-binding site. Ligand binding causes the TLR molecules to reorient their TIR domains (IPR000157), which allow docking of TIR containing proteins, such as MYD88 (Q99836) through TIR-TIR interactions.

Gene Ontology: plasma membrane (GO:0005886); toll-like receptor signaling pathway (GO:0002224); transmembrane signaling receptor activity (GO:0004888); triacyl lipopeptide binding (GO:0042497); Toll-like receptor 1-Toll-like receptor 2 protein complex (GO:0035354); innate immune response (GO:0045087)